Crosstalk between the Rho kinase and BMP-2 signaling pathways
Rho signaling pathway enhances proliferation of PASMCs by suppressing nuclear translocation of Smad1 in PAH. Hongwei Wei, et al. Exp Ther Med. 2019 Jan;17(1):71-78. PMC6307528, Figure 5

Crosstalk between the Rho kinase and BMP-2 signaling pathways. Crosstalk between the Rho kinase and BMP-2 signaling pathways occur via the phosphorylation of the Smad1 linker region, which leads to the degradation or phosphorylation of its C-terminal, resulting in its translocation into the nucleus. Linker region phosphorylation following the activation of the RHO kinase signaling pathway leads to Smad1 ubiquitination and degradation. The C-terminus phosphorylation of Smad1 induced by BMP-2 leads to nuclear the translocation of this protein. PDGF-BB, platelet derived growth factor-BB; Smad1, mothers against decapentaplegic homolog 1; BMP-2, bone morphogenetic protein 2; p, phosphorylated; ub, ubiquitination; RhoA, transforming protein RhoA; GTP, guanosine triphosphate; GDP, guanosine diphosphate; Co-Smads, common mediator mothers against decapentaplegic homologs; MEK, mitogen-activated protein kinase kinase; ERK, mitogen-activated protein kinase; MH, mad homology domain.

Candidate Homo sapiens genes, from OCR of the figure and alias matching: BMP2, SMAD1, RHOA, RHO
